MPZL1 (myelin protein zero-like 1)
Signalling relations curated in SPIKE. Organism: Homo sapiens.

Interacts with: EXOSC4 (IP) [PMID 16189514]; SRC (IP) [PMID 16189514]; PTPN11 (IP) [PMID 9792637, 16189514]